Automatic matches of the figure's words to Homo sapiens gene names (unchecked): CD40, NLRP3, NFKB1, TICAM2, TLR9, MYD88, TRAF6, IRF3, CD8A, TLR3, CXCL10, CD4, CD86, IRF7, IL6, TLR7, IFNB1, TYK2, IFNAR1, IL23A

Caption: Protein interaction network created using STRING database based on Bos taurus genome. Edges represent protein–protein associations, line thickness indicates the strength of the supporting data, network nodes represent proteins, and colors indicate their functional categories: GO database—dark blue—GO:0032481 “Positive regulation of type I interferon production” (FDR = 9.69 × 10−13); green—GO:0002764 “Immune response-regulating signaling pathway” (FDR = 9.76 × 10−12); grey—GO:1901222 “Regulation of NIK/NF-kappaB signaling” (FDR = 3.33 × 10−6); KEEG-pathways—light blue—bta04620 “Toll-like receptor signaling pathway” (FDR = 1.53 × 10−32); pink—bta04621 “NOD-like receptor signaling pathway” (FDR = 3.48 × 10−16); yellow—bta04060 “Cytokine–cytokine receptor interaction (FDR = 8.74 × 10−9); light green—bta04612 “Antigen processing and presentation (FDR = 0.0187)
Paper: An Outbred Calf Model for Determining Innate Immune Sensing and Evolutionary Trajectories of a Cell Culture-Adapted Bovine Foamy Virus Variant. Magdalena Materniak-Kornas, et al. Viruses. 2023 Aug;15(8). PMC10458543, F5
Pathway figure: Protein interaction network created using STRING database based on Bos taurus genome
